# petrobactin synthase
KEGG ortholog K24112
Symbol: asbE
EC: 2.-.-.-

Reactions catalysed
- N-Citryl-spermidine + 3,4-Dihydroxybenzoyl-[aryl-carrier protein] <=> N1-(3,4-Dihydroxybenzoyl)-N8-citryl spermidine + Aryl-carrier protein (R12597)
- N8,N'8-Citryl-bis(spermidine) + 3,4-Dihydroxybenzoyl-[aryl-carrier protein] <=> N1-(3,4-Dihydroxybenzoyl)-N8,N'8-citryl-bis(spermidine) + Aryl-carrier protein (R12600)
- N1-(3,4-Dihydroxybenzoyl)-N8,N'8-citryl-bis(spermidine) + 3,4-Dihydroxybenzoyl-[aryl-carrier protein] <=> Petrobactin + Aryl-carrier protein (R12601)

Pathways
- Biosynthesis of various siderophores (map00975)
- Metabolic pathways (map01100)
- Biosynthesis of secondary metabolites (map01110)

Modules
- Petrobactin biosynthesis, spermidine => petrobactin (M01060)

Functional classification
- KEGG Orthology (KO) > Brite Hierarchies > Protein families: metabolism > Polyketide biosynthesis proteins
- Polyketide biosynthesis proteins > Nonribosomal peptide synthetase (NRPS) > Nonlinear NRPS > Petrobacin synthetase

References
- Pfleger BF et al. Characterization and analysis of early enzymes for petrobactin biosynthesis in Bacillus anthracis. Biochemistry 46:4147-57 (2007) doi:10.1021/bi6023995
- Oves-Costales D et al. Petrobactin biosynthesis: AsbB catalyzes condensation of spermidine with N8-citryl-spermidine and its N1-(3,4-dihydroxybenzoyl) derivative. Chem Commun (Camb) 4034-6 (2008) doi:10.1039/b809353a
